Growth signaling pathway affected by arginine deprivation in ASS(−) cells which leads to autophagy
Arginine Deprivation, Autophagy, Apoptosis (AAA) for the Treatment of Melanoma. N. Savaraj, et al. Curr Mol Med. ;10(4):405-412. PMC3096550, Fig. 6

Automatic matches of the figure's words to Homo sapiens gene names (unchecked): PRKAG2, PRKAA2, PRKAG3, PRKAB2, PRKAA1, PRKAG1, MAPK1, TSC2, MAPK3, PRKAB1, MAP2K1, TSC1, EIF2AK3, MTOR, MAP2K2
